A compound

Properties:
  Formula: C26H33NO5
  Exact mass: 439.2359
  Mol weight: 439.54

The compound described above: Militarinone B
KEGG compound C12334

Cross-references:
  PubChem: 582724
  ChEBI: 70184
  KNApSAcK: C00041673
  NIKKAJI: J1.889.854C
